References for The Outer Membrane Channel (OMC) Family (TC 1.B.70)

Crook, M.B., A.L. Draper, R.J. Guillory, and J.S. Griffitts. (2013). The Sinorhizobium meliloti essential porin RopA1 is a target for numerous bacteriophages. J. Bacteriol. 195: 3663-3671.
de María, N., A. Guevara, M.T. Serra, I. García-Luque, A. González-Sama, M. García de Lacoba, M.R. de Felipe, and M. Fernández-Pascual. (2007). Putative porin of Bradyrhizobium sp. (Lupinus) bacteroids induced by glyphosate. Appl. Environ. Microbiol. 73: 5075-5082.
González-Sánchez, A., C.A. Cubillas, F. Miranda, A. Dávalos, and A. García-de Los Santos. (2018). The ropAe gene encodes a porin-like protein involved in copper transit in Rhizobium etli CFN42. Microbiologyopen 7: e00573.
Kang, J.G., H.W. Lee, S. Ko, and J.S. Chae. (2018). Comparative proteomic analysis of outer membrane protein 43 (43)-deficient. J Vet Sci 19: 59-70.
Kosolapova, A.O., M.V. Belousov, A.I. Sulatskaya, M.E. Belousova, M.I. Sulatsky, K.S. Antonets, K.V. Volkov, A.N. Lykholay, O.Y. Shtark, E.N. Vasileva, V.A. Zhukov, A.N. Ivanova, P.A. Zykin, I.M. Kuznetsova, K.K. Turoverov, I.A. Tikhonovich, and A.A. Nizhnikov. (2019). Two Novel Amyloid Proteins, RopA and RopB, from the Root Nodule Bacterium. Biomolecules 9:.
Leclercq, S.O., A. Cloeckaert, and M.S. Zygmunt. (2019). Taxonomic Organization of the Family Based on a Phylogenomic Approach. Front Microbiol 10: 3083.
Vassen, V., C. Valotteau, C. Feuillie, C. Formosa-Dague, Y.F. Dufrêne, and X. De Bolle. (2019). Localized incorporation of outer membrane components in the pathogen. EMBO. J. 38:.